Fatty acid biosynthesis in Bacillus velezensis (strain DSM 23117 / BGSC 10A6 / LMG 26770 / FZB42) (Bacillus amyloliquefaciens subsp. plantarum)

Class: Lipid metabolism

Member: Acyl carrier protein, gene acpP (RBAM_015750), UniProt A7Z4L2
  Location: Cytoplasm
  Function: Carrier of the growing fatty acid chain in fatty acid biosynthesis.
  Evidence for the pathway: by sequence model
